Caption: Mitochondrial reversible reaction between AcCT and CT and between CoA and AcCoA in skeletal muscles. Mitochondrial AcCoA is produced from the conversion of acetyl-group of AcCT or from acyl-CoA in β-oxidation. Exogenous AcCT is transported from extracellular fluids in cell and mitochondria through OCTN2 and CACT, respectively. The excess acetyl group of AcCT can be transferred to free CoA by the reverse CrAT reaction in mitochondria, with consequent production of AcCoA and free CT. On the other hand, in β-oxidation, excess acetyl groups of AcCoA are transferred to CT by the forward CrAT reaction, with formation of free CoA and AcCT. Excess accumulation of AcCoA in mitochondria would cause stagnation of glycolytic pathway through allosteric inhibition of PDH. Abbreviations: AcCoA, acetyl-CoA; AcCT, acetylcarnitine; Acyl-CT, acylcarnitine; CACT, carnitine acylcarnitine translocase; CrAT, carnitine acetyltransferase; CoA, coenzyme A; CT, carnitine; FFA, free fatty acid; GLUT 4, glucose transporter 4; IR, insulin receptor; OCTN2, organic anion transporter type-2; PDH, pyruvate dehydrogenase; TCA, tricarboxylic acid.
Paper: Retention of acetylcarnitine in chronic kidney disease causes insulin resistance in skeletal muscle. Yasunori Miyamoto, et al. J Clin Biochem Nutr. 2016 Nov;59(3):199-206. PMC5110933, F1
Pathway figure: Mitochondrial reversible reaction between AcCT and CT and between CoA and AcCoA in skeletal muscles
